Organism: Homo sapiens

Steps in order:

1. Newly synthesized vRNP for export
The nascent vRNP complexes, one for each gene segment, contain the negative-sense viral RNA and polymerase proteins (PB1, PB2, PA, and NP). In a model using negative-sense viral RNP reconstituted from transfected cells, there are multiple NP complexes and one polymerase complex arranged along a closed vRNA loop (Area et al., 2004). The three-dimensional structure of NP has revealed that three NP molecules form a stable trimer, interacting through beta-sheets b5, b6, and b7 in the C-terminal domain of the protein (Ye, 2006), with the viral RNA wrapping around the outside of the complex. Viral RNA from purified virions is present in an RNase-sensitive complex with NP and PB1, PB2, and PA, consistent with this structural model (Baudin et al, 1994; Ruigrok et al., 1995; Klumpp et al., 1997). It is not clear what controls the fate of vRNP, whether it is destined to become a template for transcription, for replication, or for export into the cytoplasm for packaging into virions at the plasma membrane, nor how distinct sub-nuclear localization and NP distribution at the nuclear matrix might mark, or polarize, a vRNP for export (Elton, 2005; Takizawa et al., 2006).
Reaction: 8 PA + 8 PB2 + vRNA (Genomic):NP Complex + 8 PB1 => vRNP destined for Export
Location: nucleoplasm
Positive regulators: NP
Where:
  vRNA (Genomic):NP Complex = complex of vRNA (genomic), 24 NP
  vRNA (genomic) = any of Genomic RNA Segment 1 (Unknown), Genomic RNA Segment 2 (Unknown), Genomic RNA Segment 3 (Unknown), Genomic RNA Segment 4 (Unknown), Genomic RNA Segment 5 (Unknown), Genomic RNA Segment 6 (Unknown), Genomic RNA Segment 7 (Unknown), Genomic RNA Segment 8 (NS)
  vRNP destined for Export = complex of 8 PA, 8 PB2, vRNA (Genomic):NP Complex, 8 PB1
Evidence (PubMed): 9049350, 8039508, 16513387, 17151603, 14691253, 9135141, 17148142
Leads to: step 2

2. Binding of M1 to vRNP
M1 protein binds to viral RNP through its C-terminal domain (Baudin, 2001). The influenza M1 protein accumulates in the infected cell nucleus through a nuclear localization signal (NLS) RKLKR (residues 101-105) in its N-terminus (Ye, 1999). A host cell protein, HSP70, is thought to inhibit M1 binding at nonpermissive temperatures (Hirayama et al., 2004).
Reaction: 8 M1 + vRNP destined for Export => vRNP:M1 for Export
Location: nucleoplasm
Inhibited by: HSPA1A
Where:
  vRNP:M1 for Export = complex of 8 M1, vRNP destined for Export
Evidence (PubMed): 10438836, 12490406, 10644350, 11531417, 14722281, 11222100
Leads to: step 3

3. Binding of NEP/NS2 to vRNP:M1
Structural characterization of NEP/NS2 suggests that acidic residues in the C-terminus of NEP/NS2 bind to M1, with Trp78 critical for interaction (Ward, 1995; Yasuda, 1993; Akarsu, 2003).
Reaction: vRNP:M1 for Export + 8 NEP/NS2 => vRNP:M1:NEP
Location: nucleoplasm
Where:
  vRNP:M1:NEP = complex of vRNP:M1 for Export, 8 NEP/NS2
Evidence (PubMed): 7503702, 8356796

Genes (1): HSPA1A
Influenza A virus (A/Puerto Rico/8/1934(H1N1)) genes: M, NP, NS, PA, PB1, PB2
Influenza A virus genes: NS, Unknown

Name of the pathway: Viral RNP Complexes in the Host Cell Nucleus
Reactome R-HSA-168330; GO: viral genome maturation (GO:0019070)

Parent pathway: Export of Viral Ribonucleoproteins from Nucleus

Viral RNP is assembled in the host cell nucleus through the interaction of full-length negative strand viral RNA (vRNA) and the viral nucleocapsid (NP) and matrix (M1) proteins. Studies of interactions of the purified components in vitro and of tissue culture model systems expressing various combinations of the components have established roles for both NP and M1 proteins in the assembly of a complex that has the physical properties of vRNP purified from virions and that can be exported from the host cell nucleus (Whittaker, 1996; Huang, 2001; Baudin, 2001). Viral RNP complexes have been found in the nucleoplasm, and also in the nuclear periphery, associated with the nuclear matrix or chromatin, particularly for vRNA-containing complexes and M1 protein (Elton, 2005; Garcia-Robles, 2005; Takizawa et al., 2006).
Evidence (PubMed): 16513387, 11531417, 15661164, 17148142